hanpo-GEM: Propanoate metabolism
Organism: Ogataea polymorpha
22 reactions and 23 genes.

- 2-oxoglutarate + gamma-aminobutyrate => L-glutamate + succinic semialdehyde in the cytoplasm. 4-aminobutyrate transaminase (EC 2.6.1.19), encoded by Hanpo2_92900. PMID 10590462. KEGG R01648.
- acetate + ATP + CoA => acetyl-CoA + AMP + diphosphate in the cytoplasm. acetyl-CoA synthetase (EC 6.2.1.1), encoded by Hanpo2_15301 or Hanpo2_15387. PMID 8910545. KEGG R00235.
- 2 acetyl-CoA <=> acetoacetyl-CoA + CoA in the cytoplasm. acetyl-CoA C-acetyltransferase (EC 2.3.1.9), encoded by Hanpo2_16634.
- acetyl-CoA + ATP + bicarbonate => ADP + H+ + malonyl-CoA + phosphate in the cytoplasm. acetyl-CoA carboxylase, reaction (EC 6.3.4.14), encoded by Hanpo2_15371 and Hanpo2_16497. KEGG R00742.
- acetate + ATP + CoA => acetyl-CoA + AMP + diphosphate in the mitochondrion. acetyl-CoA synthetase (EC 6.2.1.1), encoded by Hanpo2_15301 or Hanpo2_15387. KEGG R00235.
- 2 acetyl-CoA <=> acetoacetyl-CoA + CoA in the mitochondrion. acetyl-CoA C-acetyltransferase (EC 2.3.1.9), encoded by Hanpo2_16634.
- acetyl-CoA + ATP + bicarbonate => ADP + H+ + malonyl-CoA + phosphate in the mitochondrion. acetyl-Coa carboxylase (EC 6.3.4.14, 6.4.1.2), encoded by Hanpo2_16497. PMID 14761959. KEGG R00742.
- acetate + ATP + CoA => acetyl-CoA + AMP + diphosphate in the nucleus. acetyl-CoA synthetase nuclear (EC 6.2.1.1), encoded by Hanpo2_15301 or Hanpo2_15387. PMID 16857587. KEGG R00235.
- L-glycine + NAD + THF => 5,10-methylenetetrahydrofolate + ammonium + CO2 + NADH in the mitochondrion. glycine cleavage system (EC 1.4.4.2, 1.8.1.4, 2.1.2.10), encoded by OLD_sce_YAL044C and Hanpo2_15592 and Hanpo2_91309 and Hanpo2_15589.
- ATP + CoA + itaconate <=> ADP + itaconyl-CoA + phosphate in the mitochondrion. itaconate-CoA ligase (ADP-forming) (EC 6.2.1.5), encoded by Hanpo2_17475 and Hanpo2_52668. PMID 9874242. KEGG R02404.
- H+ + methylglyoxal + NADPH => (S)-lactaldehyde + NADP(+) in the cytoplasm. L-lactaldehyde:NADP+ 1-oxidoreductase (EC 1.1.1.-, 1.1.1.21, 1.1.1.265, 1.1.1.283), encoded by Hanpo2_15624 or Hanpo2_16387 or Hanpo2_17034 or Hanpo2_86569. PMID 12722185. KEGG R02260.
- CoA + NAD + pyruvate => acetyl-CoA + CO2 + NADH in the mitochondrion. pyruvate dehydrogenase (EC 1.2.4.1, 1.8.1.4, 2.3.1.12), encoded by (Hanpo2_15670 and Hanpo2_16822 and Hanpo2_91309 and Hanpo2_16409 and Hanpo2_15951) or OLD_rhto_RHTO_03059. PMID 8433986. KEGG R00209.
- 5,10-methenyl-THF + H2O => 5-formyltetrahydrofolic acid + H+ in the mitochondrion. tetrahydrofolate aminomethyltransferase (EC 1.4.4.2, 1.8.1.4, 2.1.2.10), encoded by OLD_sce_YAL044C and Hanpo2_15592 and Hanpo2_91309 and Hanpo2_15589.
- H+ + L-glycine + lipoamide => CO2 + S(8)-aminomethyldihydrolipoamide in the mitochondrion. glycine-cleavage complex (lipoamide) (EC 1.4.4.2, 1.8.1.4, 2.1.2.10), encoded by OLD_sce_YAL044C and Hanpo2_15592 and Hanpo2_91309 and Hanpo2_15589.
- S(8)-aminomethyldihydrolipoamide + THF => 5,10-methylenetetrahydrofolate + ammonium + dihydrolipoamide in the mitochondrion. glycine-cleavage system (lipoamide) (EC 1.4.4.2, 1.8.1.4, 2.1.2.10), encoded by OLD_sce_YAL044C and Hanpo2_15592 and Hanpo2_91309 and Hanpo2_15589.
- dihydrolipoamide + NAD => H+ + lipoamide + NADH in the mitochondrion. glycine-cleavage complex (lipoamide) (EC 1.2.4.2, 1.4.4.2, 1.8.1.4, 2.1.2.10, 2.3.1.61), encoded by (OLD_sce_YAL044C and Hanpo2_15592 and Hanpo2_91309 and Hanpo2_15589) or (Hanpo2_17478 and Hanpo2_91309 and Hanpo2_17421). KEGG R01698.
- 2-oxoglutarate + H+ + lipoamide => CO2 + S(8)-succinyldihydrolipoamide in the mitochondrion. oxoglutarate dehydrogenase (lipoamide) (EC 1.2.4.2, 1.8.1.4, 2.3.1.61), encoded by Hanpo2_17478 and Hanpo2_91309 and Hanpo2_17421. PMID 10224250.
- CoA + S(8)-succinyldihydrolipoamide => dihydrolipoamide + succinyl-CoA in the mitochondrion. oxoglutarate dehydrogenase (dihydrolipoamide S-succinyltransferase) (EC 1.2.4.2, 1.8.1.4, 2.3.1.61), encoded by Hanpo2_17478 and Hanpo2_91309 and Hanpo2_17421. PMID 2178788.
- ADP + phosphate + succinyl-CoA => ATP + CoA + succinate in the mitochondrion. succinate-CoA ligase (ADP-forming) (EC 6.2.1.5), encoded by Hanpo2_17475 and Hanpo2_52668. PMID 9874242. KEGG R00405.
- H+ + L-glycine + lipoylprotein => CO2 + S(8)-aminomethyldihydrolipoylprotein in the mitochondrion. glycine-cleavage complex (lipoylprotein) (EC 1.4.4.2, 1.8.1.4, 2.1.2.10), encoded by OLD_sce_YAL044C and Hanpo2_15592 and Hanpo2_91309 and Hanpo2_15589. KEGG R03425.
- S(8)-aminomethyldihydrolipoylprotein + THF => 5,10-methylenetetrahydrofolate + ammonium + dihydrolipoylprotein in the mitochondrion. glycine-cleavage complex (lipoylprotein) (EC 1.4.4.2, 1.8.1.4, 2.1.2.10), encoded by OLD_sce_YAL044C and Hanpo2_15592 and Hanpo2_91309 and Hanpo2_15589.
- dihydrolipoylprotein + NAD => H+ + lipoylprotein + NADH in the mitochondrion. glycine-cleavage complex (lipoylprotein) (EC 1.4.4.2, 1.8.1.4, 2.1.2.10), encoded by OLD_sce_YAL044C and Hanpo2_15592 and Hanpo2_91309 and Hanpo2_15589. KEGG R03815.